Category: Formyl peptide receptors
Organism: Homo sapiens
Source: HGNC, mainclass

Members (3):
1. FPR1, FPR2, FPR3